Pathway: L-lysine biosynthesis via DAP pathway
Organism: Rhodococcus erythropolis (strain PR4 / NBRC 100887)

Class: Amino-acid biosynthesis

Sub-pathway: DL-2,6-diaminopimelate from LL-2,6-diaminopimelate
Step 1 of 1: Diaminopimelate epimerase, gene dapF (RER_27650), UniProt C0ZYN8, EC 5.1.1.7
  (2S,6S)-2,6-diaminopimelate = meso-2,6-diaminopimelate [RHEA:15393]
  Location: Cytoplasm
  Evidence for the pathway: by sequence model
